neothioviridamide biosynthetic gene cluster from Streptomyces sp. (MIBiG BGC0001696)

Organism: Streptomyces sp. (NCBI taxon 1931)
Biosynthetic class: ribosomal, RiPP
Locus: LC310987.1
Annotation: completeness unknown, quality questionable.

Compounds
- neothioviridamide: bioactivity: cytotoxic

Genes, in cluster order
- ntvA (BBC15198.1): precursor peptide
- ntvB (BBC15199.1): phosphotransferase family protein. predicted role: biosynthetic; domains APH
- ntvC (BBC15200.1): hypothetical protein. predicted role: biosynthetic; domains HopA1
- ntvD (BBC15201.1): phosphotransferase family protein. predicted role: biosynthetic; domains APH
- ntvE (BBC15202.1): decarboxylase. predicted role: biosynthetic, additional; domains Flavoprotein
- ntvF (BBC15203.1): methyltransferase
- ntvG (BBC15204.1): YcaO-like protein. predicted role: biosynthetic; domains YcaO
- ntvH (BBC15205.1): TfuA-like protein. predicted role: biosynthetic; domains TfuA
- ntvI (BBC15206.1): phytanoyl-CoA dioxigenase. predicted role: biosynthetic, additional; domains PhyH
- ntvJ (BBC15207.1): peptidase
- ntvK (BBC15208.1): hypothetical protein

References: PMID 29381067